Organism: Homo sapiens

Regulation collected from pathway and interaction resources:
ATR (Serine/threonine-protein kinase ATR) acts on [this gene product] [SPIKE; PMID 17478428]
BIRC6+RPS27A complex activates [this gene product] [SIGNOR; PMID 34199813]
BIRC6+UBA52 complex activates [this gene product] [SIGNOR; PMID 34199813]
BIRC6+UBB complex activates [this gene product] [SIGNOR; PMID 34199813]
BIRC6+UBC complex activates [this gene product] [SIGNOR; PMID 34199813]
RPS27A+UBE2A complex activates [this gene product] [SIGNOR; PMID 34199813]
RPS27A+UBE2B complex activates [this gene product] [SIGNOR; PMID 34199813]
RPS27A+UBE2C complex activates [this gene product] [SIGNOR; PMID 34199813]
RPS27A+UBE2D1 complex activates [this gene product] [SIGNOR; PMID 34199813]
RPS27A+UBE2D2 complex activates [this gene product] [SIGNOR; PMID 34199813]
RPS27A+UBE2D3 complex activates [this gene product] [SIGNOR; PMID 34199813]
RPS27A+UBE2D4 complex activates [this gene product] [SIGNOR; PMID 34199813]
RPS27A+UBE2E1 complex activates [this gene product] [SIGNOR; PMID 34199813]
RPS27A+UBE2E2 complex activates [this gene product] [SIGNOR; PMID 34199813]
RPS27A+UBE2E3 complex activates [this gene product] [SIGNOR; PMID 34199813]
RPS27A+UBE2G1 complex activates [this gene product] [SIGNOR; PMID 34199813]
RPS27A+UBE2G2 complex activates [this gene product] [SIGNOR; PMID 34199813]
RPS27A+UBE2H complex activates [this gene product] [SIGNOR; PMID 34199813]
RPS27A+UBE2I complex activates [this gene product] [SIGNOR; PMID 34199813]
RPS27A+UBE2J1 complex activates [this gene product] [SIGNOR; PMID 34199813]
RPS27A+UBE2J2 complex activates [this gene product] [SIGNOR; PMID 34199813]
RPS27A+UBE2K complex activates [this gene product] [SIGNOR; PMID 34199813]
RPS27A+UBE2L3 complex activates [this gene product] [SIGNOR; PMID 34199813]
RPS27A+UBE2L5 complex activates [this gene product] [SIGNOR; PMID 34199813]
RPS27A+UBE2L6 complex activates [this gene product] [SIGNOR; PMID 34199813]
RPS27A+UBE2M complex activates [this gene product] [SIGNOR; PMID 34199813]
RPS27A+UBE2N complex activates [this gene product] [SIGNOR; PMID 34199813]
RPS27A+UBE2NL complex activates [this gene product] [SIGNOR; PMID 34199813]
RPS27A+UBE2Q1 complex activates [this gene product] [SIGNOR; PMID 34199813]
RPS27A+UBE2Q2 complex activates [this gene product] [SIGNOR; PMID 34199813]
RPS27A+UBE2R2 complex activates [this gene product] [SIGNOR; PMID 34199813]
RPS27A+UBE2S complex activates [this gene product] [SIGNOR; PMID 34199813]
RPS27A+UBE2T complex activates [this gene product] [SIGNOR; PMID 34199813]
RPS27A+UBE2U complex activates [this gene product] [SIGNOR; PMID 34199813]
RPS27A+UBE2V1 complex activates [this gene product] [SIGNOR; PMID 34199813]
RPS27A+UBE2V2 complex activates [this gene product] [SIGNOR; PMID 34199813]
RPS27A+UBE2W complex activates [this gene product] [SIGNOR; PMID 34199813]
RPS27A+UBE2Z complex activates [this gene product] [SIGNOR; PMID 34199813]
UBA52+UBE2A complex activates [this gene product] [SIGNOR; PMID 34199813]
UBA52+UBE2B complex activates [this gene product] [SIGNOR; PMID 34199813]
UBA52+UBE2C complex activates [this gene product] [SIGNOR; PMID 34199813]
UBA52+UBE2D1 complex activates [this gene product] [SIGNOR; PMID 34199813]
UBA52+UBE2D2 complex activates [this gene product] [SIGNOR; PMID 34199813]
UBA52+UBE2D3 complex activates [this gene product] [SIGNOR; PMID 34199813]
UBA52+UBE2D4 complex activates [this gene product] [SIGNOR; PMID 34199813]
UBA52+UBE2E1 complex activates [this gene product] [SIGNOR; PMID 34199813]
UBA52+UBE2E2 complex activates [this gene product] [SIGNOR; PMID 34199813]
UBA52+UBE2E3 complex activates [this gene product] [SIGNOR; PMID 34199813]
UBA52+UBE2G1 complex activates [this gene product] [SIGNOR; PMID 34199813]
UBA52+UBE2G2 complex activates [this gene product] [SIGNOR; PMID 34199813]
UBA52+UBE2H complex activates [this gene product] [SIGNOR; PMID 34199813]
UBA52+UBE2I complex activates [this gene product] [SIGNOR; PMID 34199813]
UBA52+UBE2J1 complex activates [this gene product] [SIGNOR; PMID 34199813]
UBA52+UBE2J2 complex activates [this gene product] [SIGNOR; PMID 34199813]
UBA52+UBE2K complex activates [this gene product] [SIGNOR; PMID 34199813]
UBA52+UBE2L3 complex activates [this gene product] [SIGNOR; PMID 34199813]
UBA52+UBE2L5 complex activates [this gene product] [SIGNOR; PMID 34199813]
UBA52+UBE2L6 complex activates [this gene product] [SIGNOR; PMID 34199813]
UBA52+UBE2M complex activates [this gene product] [SIGNOR; PMID 34199813]
UBA52+UBE2N complex activates [this gene product] [SIGNOR; PMID 34199813]
UBA52+UBE2NL complex activates [this gene product] [SIGNOR; PMID 34199813]
UBA52+UBE2Q1 complex activates [this gene product] [SIGNOR; PMID 34199813]
UBA52+UBE2Q2 complex activates [this gene product] [SIGNOR; PMID 34199813]
UBA52+UBE2R2 complex activates [this gene product] [SIGNOR; PMID 34199813]
UBA52+UBE2S complex activates [this gene product] [SIGNOR; PMID 34199813]
UBA52+UBE2T complex activates [this gene product] [SIGNOR; PMID 34199813]
UBA52+UBE2U complex activates [this gene product] [SIGNOR; PMID 34199813]
UBA52+UBE2V1 complex activates [this gene product] [SIGNOR; PMID 34199813]
UBA52+UBE2V2 complex activates [this gene product] [SIGNOR; PMID 34199813]
UBA52+UBE2W complex activates [this gene product] [SIGNOR; PMID 34199813]
UBA52+UBE2Z complex activates [this gene product] [SIGNOR; PMID 34199813]
UBB+UBE2A complex activates [this gene product] [SIGNOR; PMID 34199813]
UBB+UBE2B complex activates [this gene product] [SIGNOR; PMID 34199813]
UBB+UBE2C complex activates [this gene product] [SIGNOR; PMID 34199813]
UBB+UBE2D1 complex activates [this gene product] [SIGNOR; PMID 34199813]
UBB+UBE2D2 complex activates [this gene product] [SIGNOR; PMID 34199813]
UBB+UBE2D3 complex activates [this gene product] [SIGNOR; PMID 34199813]
UBB+UBE2D4 complex activates [this gene product] [SIGNOR; PMID 34199813]
UBB+UBE2E1 complex activates [this gene product] [SIGNOR; PMID 34199813]
UBB+UBE2E2 complex activates [this gene product] [SIGNOR; PMID 34199813]
UBB+UBE2E3 complex activates [this gene product] [SIGNOR; PMID 34199813]
UBB+UBE2G1 complex activates [this gene product] [SIGNOR; PMID 34199813]
UBB+UBE2G2 complex activates [this gene product] [SIGNOR; PMID 34199813]
UBB+UBE2H complex activates [this gene product] [SIGNOR; PMID 34199813]
UBB+UBE2I complex activates [this gene product] [SIGNOR; PMID 34199813]
UBB+UBE2J1 complex activates [this gene product] [SIGNOR; PMID 34199813]
UBB+UBE2J2 complex activates [this gene product] [SIGNOR; PMID 34199813]
UBB+UBE2K complex activates [this gene product] [SIGNOR; PMID 34199813]
UBB+UBE2L3 complex activates [this gene product] [SIGNOR; PMID 34199813]
UBB+UBE2L5 complex activates [this gene product] [SIGNOR; PMID 34199813]
UBB+UBE2L6 complex activates [this gene product] [SIGNOR; PMID 34199813]
UBB+UBE2M complex activates [this gene product] [SIGNOR; PMID 34199813]
UBB+UBE2N complex activates [this gene product] [SIGNOR; PMID 34199813]
UBB+UBE2NL complex activates [this gene product] [SIGNOR; PMID 34199813]
UBB+UBE2Q1 complex activates [this gene product] [SIGNOR; PMID 34199813]
UBB+UBE2Q2 complex activates [this gene product] [SIGNOR; PMID 34199813]
UBB+UBE2R2 complex activates [this gene product] [SIGNOR; PMID 34199813]
UBB+UBE2S complex activates [this gene product] [SIGNOR; PMID 34199813]
UBB+UBE2T complex activates [this gene product] [SIGNOR; PMID 34199813]
UBB+UBE2U complex activates [this gene product] [SIGNOR; PMID 34199813]
UBB+UBE2V1 complex activates [this gene product] [SIGNOR; PMID 34199813]
UBB+UBE2V2 complex activates [this gene product] [SIGNOR; PMID 34199813]
UBB+UBE2W complex activates [this gene product] [SIGNOR; PMID 34199813]
UBB+UBE2Z complex activates [this gene product] [SIGNOR; PMID 34199813]
UBC+UBE2A complex activates [this gene product] [SIGNOR; PMID 34199813]
UBC+UBE2B complex activates [this gene product] [SIGNOR; PMID 34199813]
UBC+UBE2C complex activates [this gene product] [SIGNOR; PMID 34199813]
UBC+UBE2D1 complex activates [this gene product] [SIGNOR; PMID 34199813]
UBC+UBE2D2 complex activates [this gene product] [SIGNOR; PMID 34199813]
UBC+UBE2D3 complex activates [this gene product] [SIGNOR; PMID 34199813]
UBC+UBE2D4 complex activates [this gene product] [SIGNOR; PMID 34199813]
UBC+UBE2E1 complex activates [this gene product] [SIGNOR; PMID 34199813]
UBC+UBE2E2 complex activates [this gene product] [SIGNOR; PMID 34199813]
UBC+UBE2E3 complex activates [this gene product] [SIGNOR; PMID 34199813]
UBC+UBE2G1 complex activates [this gene product] [SIGNOR; PMID 34199813]
UBC+UBE2G2 complex activates [this gene product] [SIGNOR; PMID 34199813]
UBC+UBE2H complex activates [this gene product] [SIGNOR; PMID 34199813]
UBC+UBE2I complex activates [this gene product] [SIGNOR; PMID 34199813]
UBC+UBE2J1 complex activates [this gene product] [SIGNOR; PMID 34199813]
UBC+UBE2J2 complex activates [this gene product] [SIGNOR; PMID 34199813]
UBC+UBE2K complex activates [this gene product] [SIGNOR; PMID 34199813]
UBC+UBE2L3 complex activates [this gene product] [SIGNOR; PMID 34199813]
UBC+UBE2L5 complex activates [this gene product] [SIGNOR; PMID 34199813]
UBC+UBE2L6 complex activates [this gene product] [SIGNOR; PMID 34199813]
UBC+UBE2M complex activates [this gene product] [SIGNOR; PMID 34199813]
UBC+UBE2N complex activates [this gene product] [SIGNOR; PMID 34199813]
UBC+UBE2NL complex activates [this gene product] [SIGNOR; PMID 34199813]
UBC+UBE2Q1 complex activates [this gene product] [SIGNOR; PMID 34199813]
UBC+UBE2Q2 complex activates [this gene product] [SIGNOR; PMID 34199813]
UBC+UBE2R2 complex activates [this gene product] [SIGNOR; PMID 34199813]
UBC+UBE2S complex activates [this gene product] [SIGNOR; PMID 34199813]
UBC+UBE2T complex activates [this gene product] [SIGNOR; PMID 34199813]
UBC+UBE2U complex activates [this gene product] [SIGNOR; PMID 34199813]
UBC+UBE2V1 complex activates [this gene product] [SIGNOR; PMID 34199813]
UBC+UBE2V2 complex activates [this gene product] [SIGNOR; PMID 34199813]
UBC+UBE2W complex activates [this gene product] [SIGNOR; PMID 34199813]
UBC+UBE2Z complex activates [this gene product] [SIGNOR; PMID 34199813]

Intercellular roles and location: intracellular

Target: TRIM40
Identifier: Q6P9F5
Protein name: E3 ubiquitin ligase TRIM40